Hebp2: innate immunity interactions
Curated in InnateDB. Organism: Mus musculus.

- Hebp2 interacts with Ppp2ca (physical association). pull down, fibroblast, embryonic fibroblast cell line, PMID 17163575